D-glycero-D-manno-heptose 7-phosphate biosynthesis in Aeromonas hydrophila subsp. hydrophila (strain ATCC 7966 / DSM 30187 / BCRC 13018 / CCUG 14551 / JCM 1027 / KCTC 2358 / NCIMB 9240 / NCTC 8049)

Class: Carbohydrate biosynthesis

Sub-pathway: D-glycero-alpha-D-manno-heptose 7-phosphate and D-glycero-beta-D-manno-heptose 7-phosphate from sedoheptulose 7-phosphate
Step 1 of 1: Phosphoheptose isomerase, gene gmhA (AHA_1574), UniProt A0KIK9, EC 5.3.1.28
  2 D-sedoheptulose 7-phosphate = D-glycero-alpha-D-manno-heptose 7-phosphate + D-glycero-beta-D-manno-heptose 7-phosphate [RHEA:27489]
  Cofactors: Zn(2+)
  Location: Cytoplasm
  Evidence for the pathway: by sequence model
